Pathway figure: MAPK7-CEBPB signaling cascade negative regulation of mir128-3p under ischemia/hypoxic condition
Paper: Targeting mir128-3p alleviates myocardial insulin resistance and prevents ischemia-induced heart failure. Andrea Ruiz-Velasco, et al. eLife. 2020;9:e54298. PMC7124275, F9
Automatic matches of the figure's words to Homo sapiens gene names (unchecked): MAPK7, CREB1, IRS1
Automatic matches of the figure's words to Mus musculus gene names (unchecked): Mapk7, Creb1, Irs1

Caption: Short-term ischemia/hypoxia activates MAPK7-CREB1, which facilitates CEBPβ expression and its nucleus translocation to act as transcriptional repressor on Pri-mir128-1, consequently maintaining IRS1 in the myocardium. However, prolonged stress induces MAPK7 loss and defective CEBPβ repression on mir128-3p, which results in IRS1 loss and impaired insulin pathway. Targeting this signaling cascade manifests the beneficial effects on maintenance of cardiac insulin sensitivity in response to ischemic/hypoxic stress, which is evidenced by AAV9-delivered cardiac MAPK7 restoration, cardiac-specific Cebpb overexpression, or silencing endogenous mir128-3p. List of source data files.
